Automatic matches of the figure's words to Homo sapiens gene names (unchecked): ALK, RET, STAT1

Caption: MEK, ALK or RET positively regulate the output of the MAPK pathway, which in turn downregulates STAT1, which leads to reduced HLA. Inhibitors of these kinases, reverse the process.
Paper: ALK and RET inhibitors promote HLA class I antigen presentation and unmask new antigens within the tumor immunopeptidome. Claire Y. Oh, et al. Cancer Immunol Res. ;7(12):1984-1997. PMC6891198, F7
Pathway figure: ALK and RET inhibitors promote HLA class I antigen presentation and unmask new antigens within the tumor immunopeptidome
